MAP3K10 (Homo sapiens): relations recorded in PhosphoSitePlus

MAP3K10 controls phosphorylation of DYRK2 [PMID 18455992]; TCF3 [PMID 12810726, 18669648, 19276368, 19369195, 19651622, 19690332 and 26 more].